Nfyb (MGI:MGI:97317)
Organism: Mus musculus
Type: Gene Ontology causal activity model

Annotated activities:
- Nfyb has DNA binding [PMID 15220343]
- Nfyb has DNA-binding transcription factor activity [PMID 15601870]
- Nfyb acts causally upstream of or within cellular response to leukemia inhibitory factor [PMID 20439489]
- Nfyb acts causally upstream of or within positive regulation of DNA-templated transcription [PMID 15601870]
- Nfyb has sequence-specific DNA binding [PMID 1698608]
Other statements:
- Nfyb (contributes to transcription cis-regulatory region binding (input Trim61)) [PMID 15516209]
- Nfyb (located in nucleus) [PMID 19734906]
- Nfyb (part of transcription regulator complex) [PMID 15601870]